Level of organisation: Cellular
Cell type: Leydig cell
Component: object testosterone (CHEBI:17347), action decreased
Component: process apoptotic process (GO:0006915), action increased

Name: Apoptosis of adult Leydig cells, Decreased testosterone by adult Leydig cells
Key event 525, AOP-Wiki

Part of:
- Modulation of Adult Leydig Cell Function Subsequent to Glucocorticoid Activation (AOP 71, as key event)